uncharacterized protein
KEGG ortholog K07807

Functional classification
* KEGG Orthology (KO) > Not Included in Pathway or Brite > Poorly characterized > Function unknown

Cross-references
* COG: COG1937
